OLIG2
Organism: Homo sapiens
Identifier: Q13516
Protein name: Oligodendrocyte transcription factor 2

Regulation collected from pathway and interaction resources:
NKX6-1 (Homeobox protein Nkx-6.1) induces transcription of OLIG2 [Pavlidis2021; PMID 15629701]
PAX6 (Paired box protein Pax-6) represses transcription of OLIG2 [ExTRI, Pavlidis2021; PMID 21698109]
SMAD1 (SMAD family member 1) induces transcription of OLIG2 [ExTRI, NTNU.Curated; PMID 18682850]
SMAD4 (SMAD family member 4) induces transcription of OLIG2 [ExTRI, NTNU.Curated; PMID 18682850]
Transcription factors without a cited paper, each induces transcription of OLIG2: GLI2 [SIGNOR]

Intercellular roles and location: intracellular
NetPath pathways: Inhibitor of differentiation (ID)